Curated chemical-gene interactions, Comparative Toxicogenomics Database
Organism: Homo sapiens

The compound results in increased secretion of protein:
- GH1 (PMID 7673411)

Compound: hexarelin (MeSH C086184)
